Text mining of the figure suggests these Homo sapiens genes: P2RX7, CD8A, CD8B, CD4, TLR8, PTPN5

Caption: Membrane breaches in dysferlin-deficient skeletal muscle release damage-associated molecular pattern molecules (DAMPs), which include endogenous TLR ligands such as ssRNA and ATP. These ligands bind to their respective receptors (ssRNA to TLR-7/8 and ATP to P2x7 receptor; step 1). Signalling through these receptors activates the inflammasome pathway in skeletal muscle as well as immune cells, leading to the production of pro-inflammatory cytokines such as IL-1, TNF OPN (step 2). These cytokines activate immune cells and exacerbate the inflammatory response and damage to skeletal muscle, leading to a self-sustaining disease.
Paper: The effects of MyD88 deficiency on disease phenotype in dysferlin-deficient A/J mice: role of endogenous TLR ligands. Kitipong Uaesoontrachoon, et al. J Pathol. ;231(2):199-209. PMC4071457, F7
Pathway figure: Membrane breaches in dysferlin-deficient skeletal muscle release damage-associated molecular pattern molecules (DAMPs), which include endogenous TLR ligands such as ssRNA and ATP
